Adrenal cholesterol biosynthesis pathway gene expression is globally underexpressed in the Chga knockout mouse
Global metabolic consequences of the chromogranin A-null model of hypertension: transcriptomic detection, pathway identification, and experimental verification. Ryan S. Friese, et al. Physiol Genomics. 2010 Feb;40(3):195-207. PMC2825767, F2

Adrenal cholesterol biosynthesis pathway gene expression is globally underexpressed in the Chga knockout mouse. Adrenal expression patterns of genes involved in cholesterol biosynthesis were mapped onto a biochemical pathway diagram with GenMAPP. The statistically significant and global underexpression of the pathway, including 2.60-fold underexpression of HMG-CoA reductase (Hmgcr), the rate-limiting enzyme in cholesterol biosynthesis, suggests a reduction in de novo cholesterol biosynthesis in the adrenal gland of the Chga knockout mouse. Genes overexpressed in the Chga knockout are colored red, genes underexpressed in the Chga knockout are colored blue, genes lacking a statistically significant change are colored gray, and genes without expression data (i.e., the gene lacked a probe on the microarray) are shown in white. Numbers adjacent to genes indicate the fold change of differential expression. A positive number indicates a gene that is overexpressed in the knockout (Chga KO mean signal/wild-type mean signal), and a negative number refers to a gene that is underexpressed in the knockout (−wild-type mean signal/Chga KO mean signal).

Automatic matches of the figure's words to Mus musculus gene names (unchecked): Dhcr7, Hmgcr, Chga, Sc5d, Mvk, Nsdhl, Cyp51, Pmvk, Mvd, Idi1, Lss, Fdps, Sqle, Fdft1
